# Heptaminol acefyllinate
KEGG drug D08037
Also called: Cariamyl (TN)

Properties
  Formula: C17H27N5O4
  Exact mass: 365.2063
  Mol weight: 365.43

Efficacy
  Vasodilator (coronary)

Classification
  Anatomical Therapeutic Chemical (ATC) classification > C CARDIOVASCULAR SYSTEM > C01 CARDIAC THERAPY > C01D VASODILATORS USED IN CARDIAC DISEASES > C01DX Other vasodilators used in cardiac diseases > C01DX08 Heptaminol

Comment
  ATC code: C01DX08
  Chemical structure group: DG00236

Cross-references
  CAS: 5152-72-7
  PubChem: 96024730
  ChEBI: 230658
  LigandBox: D08037
